Relations of Homo sapiens WDCP in Comparative Toxicogenomics Database, through Pathway Commons
Pathway Commons computed the links between genes from records about chemicals. Many just mean that two genes share a chemical or a treatment in the cited papers.

WDCP has its expression controlled by INS [PMID 28628672].
WDCP has its state changed by OGA.
WDCP is affected by 2-palmitoylglycerol [PMID 37199045]; 3-isobutyl-1-methyl-7H-xanthine [PMID 28628672]; CH-223191 [PMID 28655636]; FR900359 [PMID 37730182]; acrolein [PMID 32699268]; all-trans-retinoic acid [PMID 33167477]; alpha-pinene [PMID 32699268]; bisphenol A [PMID 28628672]; caffeine [PMID 35688186]; cyclosporin A [PMID 25562108]; dexamethasone [PMID 28628672]; dicrotophos [PMID 28302478]; doxorubicin [PMID 29803840]; enzyme inhibitor [PMID 23301498]; indometacin [PMID 28628672]; methylmercury chloride [PMID 28001369]; ozone [PMID 32699268]; resorcinol [PMID 22623647]; urethane [PMID 28818685]; valproic acid [PMID 29154799]; volatile organic compound [PMID 32699268].